# References for The Soy Protein NanoParticle (SPNP) Family (TC 1.D.243)

Yuan, D., Q. Li, Q. Zhang, F. Zhou, Q. Zhao, and M. Zhao. (2024). Enhanced curcumin transportation across epithelial barrier by mucus-permeable soy protein nanoparticles-mediated dual transcytosis pathways. Food Chem 437: 137771.